Cobalamin regulon
Yersinia pestis KIM, RegPrecise 3

Biological process: Cobalamin biosynthesis
Effector: Adenosylcobalamin
Regulator family: RF00174
Regulog: Cobalamin - Enterobacteriales
Regulator type: RNA regulatory element
Size: 2 genes in 1 operons
Method: comparative genomics reconstruction; positions are relative to the first gene's start codon

Regulated operons:
- btuB-murI. Element: TCGTAGCATTGTGGT... at -330 (score 83.7). Genes: btuB (y0325): Outer membrane vitamin B12 receptor BtuB; murI (y0326): Glutamate racemase (EC 5.1.1.3).
